Oxygen
Macaca mulatta, Comparative Toxicogenomics Database, MeSH D010100

Interactions in context:
- [cobaltous chloride results in decreased abundance of Oxygen] which results in increased expression of SIRT1 protein (PMID 24319332)
- Resveratrol inhibits the reaction [[cobaltous chloride results in decreased abundance of Oxygen] which results in increased expression of SIRT1 protein] (PMID 24319332)
- [cobaltous chloride results in decreased abundance of Oxygen] which results in increased secretion of VEGFA protein (PMID 24319332)
- Resveratrol inhibits the reaction [[cobaltous chloride results in decreased abundance of Oxygen] which results in increased secretion of VEGFA protein] (PMID 24319332)

Effects on cell and tissue processes:
- Oxygen deficiency affects positive regulation of cell population proliferation, in Choroid, Endothelial Cells, Cell Line (PMID 24319332)
- Resveratrol inhibits the reaction [Oxygen deficiency affects positive regulation of cell population proliferation], in Choroid, Endothelial Cells, Cell Line (PMID 24319332)
